Pathway: protoheme biosynthesis
Organism: Mesorhizobium japonicum (strain LMG 29417 / CECT 9101 / MAFF 303099) (Mesorhizobium loti (strain MAFF 303099))

Class: Porphyrin-containing compound metabolism

Sub-pathway: protoheme from protoporphyrin-IX
Step 1 of 1: Ferrochelatase, gene hemH (mlr3019), UniProt Q98H61, EC 4.98.1.1
  heme b + 2 H(+) = protoporphyrin IX + Fe(2+) [RHEA:22584]
  Location: Cytoplasm
  Evidence for the pathway: by sequence model
